Srgap3 (MGI:MGI:2152938)
GO-CAM causal activity model. Organism: Mus musculus.

Annotated activities:
- Srgap3 has protein binding [physical interaction: PMID 11672528]